ERK cascade ( B cell receptor signaling )
Source: INOH, through Pathway Commons. Organism: Homo sapiens.
These relations were computed from reaction records, so a cited paper may support only one of the underlying steps. Where INOH names a whole class, such as kinases, every member is listed, tested or not.

Binary relations derived from the pathway's reactions:
MAP2K1 changes the state of MAPK1 [PMID 1330321, 1381507, 3287375, 7559390, 7651428, 7898932 and 983 more]; MAPK3 [PMID 1330321, 1381507, 1835084, 3287375, 7535768, 7559390 and 1109 more].
MAP2K2 changes the state of MAPK1 [PMID 1330321, 1381507, 3287375, 7559390, 7651428, 7898932 and 154 more]; MAPK3 [PMID 1330321, 1381507, 1835084, 3287375, 7535768, 7559390 and 1099 more].

Genes (4): MAP2K1, MAP2K2, MAPK1, MAPK3